SynGO synapse annotation of Gpc4
GO-CAM causal activity model. Organism: Rattus norvegicus.
Rationale: GPC4-Fc reduces LRRTM4 induced presynaptic differentiation in coculture assays. GPC4 knockdown decreases synapse formation onto LRRTM4-expressing HEK cells in coculture assays.. Experimental description: Experimental Procedures Neuronal Cultures Hippocampal neurons were cultured from P0 Long-Evans rats (Charles River). 6/2/2028 Pim - Overexpressed GPC4 is of mouse species: "Full-length cDNAs encoding mouse LRRTM4 (accession number AY182031), human LRRTM4 (BC110058), and mouse glypicans GPC1 (BC062902), GPC2 (BC083180), GPC3 (BC036126), GPC4 (BC006622), GPC5 (BC115712) and GPC6 (BC023448) were purchased from Open Biosystems/Thermo Scientific. "
Gene products: Gpc4

Annotated activities:
1. activity of Gpc4 [PMID 23911103]
   part of: regulation of presynapse assembly (occurs in hippocampal formation) [PMID 23911103]